A lipid-related gene of Homo sapiens (LIPID MAPS Proteome Database).

EC Number: 2.7.11.2
Summary: The pyruvate dehydrogenase (PDH) complex is a nuclear-encoded mitochondrial multienzyme complex that catalyzes the overall conversion of pyruvate to acetyl-CoA and CO(2). It provides the primary link between glycolysis and the tricarboxylic acid (TCA) cycle, and thus is one of the major enzymes responsible for the regulation of glucose metabolism. The enzymatic activity of PDH is regulated by a phosphorylation/dephosphorylation cycle, and phosphorylation results in inactivation of PDH. The protein encoded by this gene is one of the three pyruvate dehydrogenase kinases that inhibits the PDH complex by phosphorylation of the E1 alpha subunit. This gene is predominantly expressed in the heart and skeletal muscles. Alternatively spliced transcript variants encoding different isoforms have been found for this gene. [provided by RefSeq, Mar 2010]
Catalytic Activity: ATP + [pyruvate dehydrogenase (acetyl- transferring)] = ADP + [pyruvate dehydrogenase (acetyl- transferring)] phosphate. {ECO
Disease: Charcot-Marie-Tooth disease, X-linked dominant, 6 (CMTX6) [MIM
Enzyme Regulation: Activated by interaction with DLAT. Inhibited by AZD7545, dichloroacetate and radicicol.
Function: Inhibits pyruvate dehydrogenase activity by phosphorylation of the E1 subunit PDHA1, and thereby regulates glucose metabolism and aerobic respiration. Can also phosphorylate PDHA2. Decreases glucose utilization and increases fat metabolism in response to prolonged fasting, and as adaptation to a high-fat diet. Plays a role in glucose homeostasis and in maintaining normal blood glucose levels in function of nutrient levels and under starvation. Plays a role in the generation of reactive oxygen species. {ECO
Induction: Up-regulated in response to hypoxia. Up-regulated in response to fatty acids. Up-regulated by PPARD. {ECO
Similarity: Belongs to the PDK/BCKDK protein kinase family.
Similarity: Contains 1 histidine kinase domain.
Subcellular Location: Mitochondrion matrix.
Subunit: Homodimer. Interacts with the pyruvate dehydrogenase complex subunit DLAT, and is part of the multimeric pyruvate dehydrogenase complex that contains multiple copies of pyruvate dehydrogenase (E1), dihydrolipoamide acetyltransferase (DLAT, E2) and lipoamide dehydrogenase (DLD, E3). {ECO
Tissue Specificity: Expressed in heart, skeletal muscle, spinal cord, as well as fetal and adult brain.
Reactome pathways: Pyruvate metabolism; Pyruvate metabolism and Citric Acid (TCA) cycle; Regulation of pyruvate dehydrogenase (PDH) complex; The citric acid (TCA) cycle and respiratory electron transport
GO function: ATP binding (IDA); protein kinase activity (IDA); protein serine/threonine kinase activity (IDA); pyruvate dehydrogenase (acetyl-transferring) kinase activity (IDA)
GO process: cell death (IEA); cellular metabolic process (TAS); cellular response to fatty acid (IMP); cellular response to glucose stimulus (ISS); glucose metabolic process (IEA); hypoxia-inducible factor-1alpha signaling pathway (IMP); peptidyl-serine phosphorylation (IDA); peroxisome proliferator activated receptor signaling pathway (IMP); pyruvate metabolic process (TAS); regulation of acetyl-CoA biosynthetic process from pyruvate (IMP); regulation of glucose metabolic process (IMP); regulation of reactive oxygen species metabolic process (IMP); small molecule metabolic process (TAS)
GO component: mitochondrial matrix (TAS); mitochondrion (TAS)
Domains: Branched-chain alpha-ketoacid dehydrogenase kinase/Pyruvate dehydrogenase kinase, N-terminal; Histidine kinase-like ATPase, C-terminal domain; Signal transduction histidine kinase, core

This is PDK3, pyruvate dehydrogenase kinase, isozyme 3 (Homo sapiens).